24-epi-Brassinolide
KEGG compound C11049

Properties:
  Formula: C28H48O6
  Exact mass: 480.3451
  Mol weight: 480.68

Classification:
  Lipids > ST  Sterol lipids > ST01 Sterols > ST0114 Brassinolides and derivatives
  Phytochemical compounds > Terpenoids > Steroids > Ergostane

Cross-references:
  PubChem: 13231
  LIPIDMAPS: LMST01140002
  KNApSAcK: C00000180
  NIKKAJI: J417.937D
